3-hydroxyethylbacteriochlorophyllide-a hydro-lyase (3-vinylbacteriochlorophyllide-a-forming)
KEGG reaction R09054

## Equation
3-Vinylbacteriochlorophyllide a + H2O <=> 3-Hydroxyethylbacteriochlorophyllide a

## Compounds
  H2O (C00001, H2O)
  3-Vinylbacteriochlorophyllide a (C18152, C35H36MgN4O5)
  3-Hydroxyethylbacteriochlorophyllide a (C18153, C35H38MgN4O6)

## Substrate-product pairs
  3-Vinylbacteriochlorophyllide a / 3-Hydroxyethylbacteriochlorophyllide a (RC02412)

## Pathways
  Porphyrin metabolism (map00860)
  Biosynthesis of secondary metabolites (map01110)

## Enzymes
  chlorophyllide a 31-hydratase (EC 4.2.1.165)

## Orthologs
  3-vinyl bacteriochlorophyllide hydratase (bchF, K11336)

## Cross-references
  RHEA: 48775
